ABC transporter glutamine (TC 3.A.1.3.2)

Functional roles, each with the reactions it catalyses.

Glutamine ABC transporter, periplasmic glutamine-binding protein (TC 3.A.1.3.2)
  rxn05155: H2O [inside] + ATP [inside] + L-Glutamine [outside] => ADP [inside] + Phosphate [inside] + L-Glutamine [inside] + H+ [inside]
Glutamine transport ATP-binding protein glnQ (TC 3.A.1.3.2)
  rxn05155: H2O [inside] + ATP [inside] + L-Glutamine [outside] => ADP [inside] + Phosphate [inside] + L-Glutamine [inside] + H+ [inside]
Glutamine transport system permease protein glnP (TC 3.A.1.3.2)
  rxn05155: H2O [inside] + ATP [inside] + L-Glutamine [outside] => ADP [inside] + Phosphate [inside] + L-Glutamine [inside] + H+ [inside]

Class: Membrane Transport > ABC transporters